yvrHb regulon
Bacillus subtilis 168, SubtiWiki

two-component response regulator (OmpR family)

Function: regulation cell surface maintenance
Locus: BSU_33221

Activated targets (18):
Operon dltX-dltA-dltB-dltC-dltD-dltE
  - dltX (BSU_38499), membrane microprotein
  - dltA (BSU_38500), D-alanyl-D-alanine carrier protein ligase
  - dltB (BSU_38510), D-alanine transfer from DltC to undecaprenol-phosphate
  - dltC (BSU_38520), D-alanine carrier protein
  - dltD (BSU_38530), D-alanine transfer from undecaprenol-phosphate to the poly(glycerophosphate) chain
  - dltE (BSU_38540), D-alanine transfer from undecaprenol-phosphate to the poly(glycerophosphate) chain
Operon sigO-rsoA
  - sigO (BSU_33230), co-sigma factor with RsoA
  - rsoA (BSU_33222), co-sigma factor (with SigO)
Operon wapA-wapI
  - wapA (BSU_39230), cell wall-associated protein precursor
  - wapI (BSU_39220), immunity protein
Operon sunA-sunT-bdbA-sunS-bdbB
  - sunA (BSU_21480), sublancin 168 antimicrobial precursor peptide
  - sunT (BSU_21470), sublancin 168 lantibiotic ABC transporter
  - bdbA (BSU_21460), thiol-disulfide oxidoreductase
  - sunS (BSU_21450), sublancin S-glycosyltransferase
  - bdbB (BSU_21440), thiol-disulfide oxidoreductase
- wprA (BSU_10770), secreted quality control protease
Operon sigX-rsiX
  - sigX (BSU_23100), RNA polymerase ECF-type sigma factor SigX
  - rsiX (BSU_23090), anti-SigX

Repressed targets (3):
Operon lytA-lytB-lytC
  - lytA (BSU_35640), secretion of major autolysin LytC
  - lytB (BSU_35630), modifier protein of major autolysin LytC
  - lytC (BSU_35620), N-acetylmuramoyl-L-alanine amidase
